Pathway: anthocyanin biosynthesis
Organism: Ipomoea nil (Japanese morning glory) (Pharbitis nil)

Class: Pigment biosynthesis

Member: Anthocyanidin 3-O-glucoside 2''-O-glucosyltransferase, gene 3GGT, UniProt Q53UH4, EC 2.4.1.297
  an anthocyanidin 3-O-beta-D-glucoside + UDP-alpha-D-glucose = an anthocyanidin 3-O-sophoroside + UDP + 2 H(+) [RHEA:35419] PMID:15842621
  Evidence for the pathway: experimental (PMID:15842621)
